Bifunctional coenzyme A synthase (Dephospho-CoA kinase, coaE, UniProt P0A6I9)

Organism: Escherichia coli K-12
EC: 2.7.1.24

Function
Catalyzes the phosphorylation of the 3'-hydroxyl group of dephosphocoenzyme A to form coenzyme A.

Reactions catalysed
Pantetheine 4'-phosphate + Adenosine triphosphate => Dephospho-CoA + Pyrophosphate
Adenosine triphosphate + Dephospho-CoA => Adenosine diphosphate + Coenzyme A